equisetin biosynthesis (MetaCyc pathway; reactions matched in BKMS-react)

-  (EC 2.3.1): L-serine + malonyl-CoA + S-adenosyl-L-methionine + ATP + NADPH + H+ = Dieckmann product + coenzyme A + CO2 + S-adenosyl-L-homocysteine + AMP + diphosphate + H2O + NADP+
   note: natural substrates, generic
   ids: MetaCyc RXN-16692
-  (EC 2.1.1): S-adenosyl-L-methionine + trichosetin = equisetin + S-adenosyl-L-homocysteine + H+
   note: natural substrates
   ids: MetaCyc RXN-16694
-  (EC 5.5.1): Dieckmann product = trichosetin
   note: natural substrates, generic
   ids: MetaCyc RXN-16693
Gene names in square brackets are Swiss-Prot proteins with that EC number.